Organism: Homo sapiens

Ligands in cell-cell communication lists:
- CE(18:1(11Z)): listed by MetaLinksDB; metabolite inhibition; score 700
- Calcium: listed by MetaLinksDB; metabolite inhibition; score 746

Receptor: FXYD2
Protein name: Sodium/potassium-transporting ATPase subunit gamma